Automatic matches of the figure's words to Homo sapiens gene names (unchecked): CXCL5, CXCL12, AIM2, IRF3, CCL5, TEK, NBR1, CXCL9, CXCL10

Caption: a | Autophagy in dead tumour cells promotes dendritic cell (DC)-mediated cross-presentation via increasing production of autophagosome with tumour antigen. In addition, neighbour of BRCA1 gene 1 protein (NBR1) mediates major histocompatibility complex (MHC) class I degradation via the autophagy pathway, resulting in reduced MHC class I surface expression in pancreatic cancer cells and abolished cytotoxic T lymphocyte (CTL) recognition. b | Autophagy blockade or deficiency results in accumulated reactive oxygen species (ROS) in tumour cells and subsequent mitochondria and genome damage, thereby releasing DNA into cytoplasm. Absent in melanoma 2 (AIM2) senses cytosolic DNA, activates inflammasome signalling and promotes tumorigenesis via recruiting immunosuppressive immune cells. c-GAS–stimulator of interferon genes (STING) can also sense cytosolic DNA, stimulate type I interferon responses and enhance antitumour immunity via recruiting CD8+ T and natural killer (NK) cells. c | Hypoxia induces autophagy in tumour cells through hypoxia-induced factor 1α (HIF1α). Elevated autophagy mediates degradation of granzyme B in tumour cells, which is secreted by activated CD8+ T cells and NK cells, and blocks CTL-mediated and NK cell-mediated tumour killing. Meanwhile, autophagy inhibits chemokine CCL5 expression, which recruits the NK cell migration to the tumour microenvironment (TME). MDSC, myeloid-derived suppressor cell; TAA, tumour-associated antigen; Treg cell, regulatory T cell.
Paper: Autophagy in tumour immunity and therapy. Houjun Xia, et al. Nat Rev Cancer. ;21(5):281-297. PMC8087647, F2
Pathway figure: Impact of tumour autonomous autophagy on immunity
